Ligand: oxaprozin
Type: synthetic organic, approved drug

Targets:
COX-1 [PTGS1] (inhibitor, inhibition; pIC50 5.7; human; PMID 9650852)
COX-2 [PTGS2] (inhibitor, inhibition; pIC50 4.4; human; PMID 9650852)
epoxide hydrolase 2 [EPHX2] (inhibitor, inhibition; pIC50 5.3; human; PMID 27009944)